D-tagatose-1,6-bisphosphate aldolase subunit GatY (gene GATY, UniProt A1ACW2, HMDBP13130); also called TBPA, TagBP aldolase, D-tagatose-bisphosphate aldolase class II, Tagatose-bisphosphate aldolase

Organism: Escherichia coli APEC O1
EC: 4.1.2.40
Specific function: Catalytic subunit of the tagatose-1,6-bisphosphate aldolase GatYZ, which catalyzes the reversible aldol condensation of dihydroxyacetone phosphate (DHAP or glycerone-phosphate) with glyceraldehyde 3-phosphate (G3P) to produce tagatose 1,6-bisphosphate (TBP). Requires GatZ subunit for full activity and stability. Is involved in the catabolism of galactitol.
Domains: F_bP_aldolase (PF01116)

Pathways:
D-tagatose 6-phosphate degradation; Galactose metabolism (map00052)

Gene Ontology:
Biological process: galactitol catabolic process; D-tagatose 6-phosphate catabolic process
Molecular function: zinc ion binding; tagatose-bisphosphate aldolase activity

References:
PMID 17293413